Organism: Homo sapiens
Assembly: Heterodimer

Components:
- ATF2 (Cyclic AMP-dependent transcription factor ATF-2, UniProt P15336), 1 copy
- FOSL1 (Fos-related antigen 1, UniProt P15407), 1 copy

Evidence: physical interaction evidence used in manual assertion (ECO:0000353); intact:EBI-26588019
References: PMID 31799611, PMID 28186491, PMID 23661758

Complex: bZIP transcription factor complex, ATF2-FOSL1
Complex Portal accession: CPX-6417
Also called: FOSL1-ATF2 transcription factor complex

Transcription factor complex which binds to a specific DNA consensus sequence to regulate transcription. The DNA recognition sequence depends on the composition of the bZIP dimer with the complex either binding to the preferred region of one of the partners or to a novel bZIP cognate site.

Properties: Dimerization is mediated by the basic leucine-zipper (bZIP) 60-80 amino acid domain, consisting of a highly conserved DNA binding basic region and a more diversified leucine zipper dimerization region. The latter domain adopts an alpha helical structure where leucine, or leucine-like, side chains line up on the same side of the helix and interact with the alpha helix of the leucine zipper of the other family member to enable dimer formation. DNA binding specificity appears to be linked to low-affinity binding sites which guide transcription factors to their cognate target sites.

Gene Ontology: regulation of transcription by RNA polymerase II (GO:0006357); nucleus (GO:0005634); RNA polymerase II transcription regulatory region sequence-specific DNA binding (GO:0000977); DNA-binding transcription factor activity, RNA polymerase II-specific (GO:0000981); RNA polymerase II transcription regulator complex (GO:0090575)